Pathway: CTP biosynthesis via de novo pathway
Organism: Herpetosiphon aurantiacus (strain ATCC 23779 / DSM 785 / 114-95)

Class: Pyrimidine metabolism

Sub-pathway: CTP from UDP
Step 2 of 2: CTP synthase, gene pyrG (Haur_1743), UniProt A9B6S7, EC 6.3.4.2
  UTP + L-glutamine + ATP + H2O = CTP + L-glutamate + ADP + phosphate + 2 H(+) [RHEA:26426]
  L-glutamine + H2O = L-glutamate + NH4(+) [RHEA:15889]
  UTP + NH4(+) + ATP = CTP + ADP + phosphate + 2 H(+) [RHEA:16597]
  Regulation: Allosterically activated by GTP, when glutamine is the substrate; GTP has no effect on the reaction when ammonia is the substrate. The allosteric effector GTP functions by stabilizing the protein conformation that binds the tetrahedral intermediate(s) formed during glutamine hydrolysis. Inhibited by the product CTP, via allosteric rather than competitive inhibition.
  Function: Catalyzes the ATP-dependent amination of UTP to CTP with either L-glutamine or ammonia as the source of nitrogen. Regulates intracellular CTP levels through interactions with the four ribonucleotide triphosphates.
  Evidence for the pathway: by sequence model
